Organism: Homo sapiens
Category: Metabolite Pathway / Drug Action

Proteins:
Protein kinase C alpha type (PRKCA, P17252); Histamine H1 receptor (HRH1, P35367); Nitric oxide synthase, endothelial (NOS3, P29474); Voltage-dependent P/Q-type calcium channel subunit alpha-1A (CACNA1A, O00555); Voltage-dependent L-type calcium channel subunit beta-1 (CACNB1, Q02641); Voltage-dependent calcium channel subunit alpha-2/delta-2 (CACNA2D2, Q9NY47); Inositol 1,4,5-trisphosphate receptor type 1 (ITPR1, Q14643); Myosin light chain 3 (MYL3, P08590); Calmodulin-1 (CALM1, P0DP23); Myosin light chain kinase, smooth muscle (MYLK, Q15746); Phospholipase; Calmodulin

Genes in the diagram:
GNAQ, PLCB1, PPP1CB

Compounds and other labels in the diagram:
Activation; Calcium; Citrulline; Clemastine; diacylglycerol; Doxylamine; FAD; Flavin Mononucleotide; Histamine; Hydrogen Ion; Inhibition; Inositol 1,4,5-trisphosphate; L-Arginine; Magnesium; Manganese; NADP; NADPH; Nitric oxide; Oxygen; Phosphatidylinositol 4,5-bisphosphate; Protein; Tetrahydrobiopterin; Water

Description:
Doxylamine is an ethanolamine class H1 antihistamine used to treat insomnia and allergy symptoms such as hay fever and hives. It is also used with pyridoxine in the treatment of nausea and vomiting in pregnancy. H1-antihistamines interfere with the agonist action of histamine at the H1 receptor and are administered to attenuate inflammatory process in order to treat conditions such as allergic rhinitis, allergic conjunctivitis, and urticaria. H1-antihistamines act on H1 receptors in T-cells to inhibit the immune response, in blood vessels to constrict dilated blood vessels, and in smooth muscles of lungs and intestines to relax those muscles. Allergies causes blood vessel dilation which causes swelling (edema) and fluid leakage. Doxylamine inhibits the H1 histamine receptor on blood vessel endothelial cells. This normally activates the Gq signalling cascade which activates phospholipase C which catalyzes the production of Inositol 1,4,5-trisphosphate (IP3) and Diacylglycerol (DAG). Because of the inhibition, IP3 doesn't activate the release of calcium from the sarcoplasmic reticulum, and DAG doesn't activate the release of calcium into the cytosol of the endothelial cell. This causes a low concentration of calcium in the cytosol, and it, therefore, cannot bind to calmodulin. Calcium bound calmodulin is required for the activation of the calmodulin-binding domain of nitric oxide synthase. The inhibition of nitric oxide synthesis prevents the activation of myosin light chain phosphatase. This causes an accumulation of myosin light chain-phosphate which causes the muscle to contract and the blood vessel to constrict, decreasing the swelling and fluid leakage from the blood vessels caused by allergens.

References:
PMID 29126136, PMID 17139284, PMID 17016423, PMID 26499181, PMID 6385987, PMID 7925473, PMID 12508121, PMID 3417683, PMID 3357795, PMID 2789520, PMID 11118617, PMID 10760467, PMID 9628581, PMID 10198165, PMID 8575746

Pathway: Doxylamine H1-Antihistamine Blood Vessel Constriction Action Pathway (SMP0126731)